Myo-inositol biosynthesis in Populus euphratica (Euphrates poplar)

Class: Polyol metabolism

Sub-pathway: myo-inositol from D-glucose 6-phosphate
Step 1 of 2: Inositol-3-phosphate synthase 1, gene IPS1, UniProt C0HM53, EC 5.5.1.4
  D-glucose 6-phosphate = 1D-myo-inositol 3-phosphate [RHEA:10716] PMID:29579299
  Cofactors: NAD(+)
  Location: Cytoplasm, cytosol. Nucleus
  Function: Key enzyme in myo-inositol biosynthesis pathway that catalyzes the conversion of glucose 6-phosphate to 1-myo-inositol 1-phosphate in a NAD-dependent manner (PubMed:29579299). May play a role in oxidative stress resistance and influences ascorbate levels (PubMed:29579299).
  Evidence for the pathway: curator inference
